# Prkcq, protein kinase C, theta (Macaca mulatta)

Lipid-related gene in the LIPID MAPS Proteome Database (LMP012828). Gene ID 85420. UniProt F1LM10.

Synonyms: Pkcq;
Alternate names: protein kinase C theta type; nPKC-theta;
Map Location: 17q12.3
EC Number: 2.7.11.13
Summary: mediates the integration of TCR- and CD28-derived signals leading to NFk-B transcription factor activation necessary for efficient IL-2 production and T cell proliferation [RGD, Feb 2006]
KEGG pathways: Adipocytokine signaling pathway; Inflammatory mediator regulation of TRP channels; Measles; NF-kappa B signaling pathway; T cell receptor signaling pathway; Tight junction; Vascular smooth muscle contraction
Reactome pathways: Adaptive Immune System; Apoptosis; Apoptotic cleavage of cellular proteins; Apoptotic execution phase; Axon guidance; Developmental Biology; Disease; Diseases associated with visual transduction; Downstream TCR signaling; Effects of PIP2 hydrolysis; FCERI mediated NF-kB activation; Fc epsilon receptor (FCERI) signaling; G alpha (q) signalling events; G alpha (z) signalling events; GPCR downstream signaling; Gastrin-CREB signalling pathway via PKC and MAPK; Hemostasis; Immune System; Inactivation, recovery and regulation of the phototransduction cascade; Innate Immune System; Netrin-1 signaling; Platelet activation, signaling and aggregation; Signal Transduction; Signaling by GPCR; TCR signaling; The phototransduction cascade; Visual phototransduction
GO function: ATP binding (IEA); metal ion binding (IEA); protein kinase C activity (IEA)
GO process: inflammatory response (IEA); intracellular signal transduction (IEA); membrane protein ectodomain proteolysis (IEA); negative regulation of T cell apoptotic process (IEA); negative regulation of insulin receptor signaling pathway (IEA); positive regulation of NF-kappaB transcription factor activity (IEA); positive regulation of T cell proliferation (IEA); positive regulation of T-helper 17 type immune response (IEA); positive regulation of T-helper 2 cell activation (IEA); positive regulation of interleukin-17 production (IEA); positive regulation of interleukin-2 biosynthetic process (IEA); positive regulation of interleukin-4 production (IEA); regulation of platelet aggregation (IEA)
GO component: cytoplasm (IEA); immunological synapse (IEA)
Domains: AGC-kinase, C-terminal; C2 domain; Diacylglycerol/phorbol-ester binding; Protein kinase C, delta/epsilon/eta/theta types; Protein kinase C, theta; Protein kinase C-like, phorbol ester/diacylglycerol-binding domain; Protein kinase domain; Protein kinase, ATP binding site; Protein kinase, C-terminal; Protein kinase-like domain; Serine/threonine-protein kinase, active site; Serine/threonine/dual specificity protein kinase, catalytic domain